One subsystem of Curated model of A. baumannii AB0057 (BioModels MODEL2406250011), a genome-scale metabolic model of Acinetobacter baumannii AB0057: 14 reactions and 21 genes.

reaction | equation | compartment | EC | gene rule | PMID
2hh24dd hydratase | 2-Hydroxyhepta-2-4-dienedioate + Water => 2,4-Dihydroxyhept-2-enedioate | cytoplasm | - | g.1744.peg.724 | -
3,4-Dihydroxyphenylethyleneglycol NAD+ oxidoreductase | 3,4-Dihydroxymandelaldehyde + proton + Nicotinamide adenine dinucleotide - reduced <=> 3,4-Dihydroxyphenylethyleneglycol + Nicotinamide adenine dinucleotide | cytoplasm | 1.1.1.1 | g.1744.peg.2509 or g.1744.peg.3041 or g.1744.peg.1190 or g.1744.peg.1900 | -
3-Hydroxy-L-tyrosine carboxy-lyase | L-dopa + proton => carbon dioxide + dopaminium(1+) | cytoplasm | 4.1.1.28 | g.1744.peg.3361 | -
5 carboxymethyl 2 hydroxymuconate delta isomerase | 5-Carboxymethyl-2-hydroxymuconate <=> 5-Carboxy-2-oxohept-3-enedioate | cytoplasm | 5.3.3.10 | g.1744.peg.1823 | -
Arogenate dehydrogenase (NAD+) | L-Arogenate + Nicotinamide adenine dinucleotide <=> carbon dioxide + Nicotinamide adenine dinucleotide - reduced + L-tyrosine | cytoplasm | 1.3.1.43 | 480119.5.peg.2541 | -
L-Tyrosine carboxy-lyase | proton + L-tyrosine => carbon dioxide + tyraminium | cytoplasm | 4.1.1.25, 4.1.1.28 | g.1744.peg.3361 | -
Tyramine:oxygen oxidoreductase(deaminating)(flavin-containing) (cytosol) | Water + O2 + tyraminium => (4-hydroxyphenyl)acetaldehyde + Hydrogen peroxide + Ammonium | cytoplasm | 1.4.3.21, 1.4.3.4, 1.4.9.2, 1.4.99.4, 1.4.3.22 | g.1744.peg.1717 | -
Tyrosine transaminase | 2-Oxoglutarate + L-tyrosine <=> 3-(4-hydroxyphenyl)pyruvate + L-glutamate(1-) | cytoplasm | 2.6.1.1, 2.6.1.5, 2.6.1.57, 2.6.1.9 | g.1744.peg.3138 or g.1744.peg.146 or g.1744.peg.323 or g.1744.peg.1829 or g.1744.peg.1525 or g.1744.peg.2951 or g.1744.peg.1906 or g.1744.peg.2727 or g.1744.peg.399 or (g.1744.peg.3237 and unknown gene) | -
4 Hydroxyphenylpyruvateoxygen oxidoreductase | 3-(4-hydroxyphenyl)pyruvate + O2 => carbon dioxide + homogentisate | cytoplasm | 1.13.11.27 | g.1744.peg.3660 or g.1744.peg.3660 | -
IOR3 | 3-(4-hydroxyphenyl)pyruvate + Coenzyme A + Oxidized ferredoxin + proton <=> carbon dioxide + Reduced ferredoxin + 4-Hydroxyphenylacetyl-CoA | cytoplasm | 1.2.7.8 | - | -
Phenylacetate-CoA ligase (hydroxyphenylacetate) | 4-hydroxyphenylacetate + ATP + Coenzyme A <=> AMP + 4-Hydroxyphenylacetyl-CoA + Diphosphate | cytoplasm | 6.2.1.- | - | -
2-oxo-hept-3-ene-1,7-dioate hydratase | 2-Oxohept-3-ene-1,7-dioate + Water => 2,4-Dihydroxyhept-2-enedioate | cytoplasm | 4.2.1.- | g.1744.peg.724 | -
Prephenate dehydrogenase | Nicotinamide adenine dinucleotide + Prephenate => 3-(4-hydroxyphenyl)pyruvate + carbon dioxide + Nicotinamide adenine dinucleotide - reduced | cytoplasm | 1.3.1.12 | 480119.5.peg.2541 | -
Prephenate dehydrogenase  NADP | Nicotinamide adenine dinucleotide phosphate + Prephenate => 3-(4-hydroxyphenyl)pyruvate + carbon dioxide + Nicotinamide adenine dinucleotide phosphate - reduced | cytoplasm | 1.3.1.13 | g.1744.peg.1898 | -

Subsystem: Tyrosine metabolism